Hexane (cpd08132) in ModelSEED biochemistry

formula C6H14, charge 0, mass 86.0; SMILES CCCCCC; InChIKey VLKZOEOYAKHREP-UHFFFAOYSA-N

Synonyms: n-Hexane; n-hexane

KEGG C11271; MetaCyc CPD-9288

Formed in:
- H2O + Heptanal => Formate + H+ + Hexane (rxn23544, EC 4.1.99.-)
- Hexane [inside] <=> Hexane [outside] (rxn46625)
- H+ [outside] + Hexane [outside] <=> H+ [inside] + Hexane [outside] (rxn60764)